Caption: Multilayer endogenous control of the vascular cambium. Top panel shows phytohormone gradients across the radial axis: auxin peaks in the cambium, cytokinin is biased toward phloem, and gibberellin toward xylem. Middle panel shows peptide cascade and effector layer: phloem-derived CLE41/42/44, cambium-derived CLE47, and xylem-derived CLE20 feed into a peptide receptor hub, which branches into downstream modules. On the one hand, proliferation arm WOX4/14 promotes cambial divisions but is restrained by the DA1-family ubiquitin pathway. On the other hand, identity arm ANT/PLT maintains stem cell state and positions fate thresholds, as miR165/166 limits HD-ZIP III dosage to set domain width. In parallel, phytohormone cooperation integrates auxin, cytokinin, and gibberellin inputs to cooperate with transcriptional factors and execution of periclinal divisions. Bottom panel shows that these modules together sustain cambial maintenance and balance bidirectional outputs of xylem and phloem precursors. Arrows indicate activation; blunt lines indicate inhibition; and colors denote layers: phytohormones (orange), peptides (yellow), receptor (amber), transcription factor (blue), post-translational control (purple), miRNA (grey), and outputs (green)
Paper: Endogenous Multilayer Control of Cambial Stem Cells and Its Consequences for Wood Formation. Yun-Jing Bao, et al. Plants (Basel). 2026 Mar;15(5). PMC12987351, F1
Pathway figure: Multilayer endogenous control of the vascular cambium
